Pathway figure: Insulin signaling pathway in a healthy human brain
Paper: Insulin Signaling in Alzheimer’s Disease: Association with Brain Insulin Resistance. Monika Pliszka, et al. Int J Mol Sci. 2026 Feb;27(3). PMC12897661, F2
Text mining of the figure suggests these Homo sapiens genes: IRS1, GRB2, MTOR

Caption: The insulin signaling pathway in a healthy human brain [5]. Insulin exerts its effect by binding to the insulin receptor. There are two primary insulin signaling pathways. An activated receptor can phosphorylate a number of intracellular substrates, such as insulin receptor substrate proteins or SH3-containing protein, associated with signaling pathways. The activation of PI3K, due to the phosphorylation of tyrosine in some substrates, activates the serine/threonine-specific kinase B. An activated insulin receptor by insulin also initiates the second primary pathway, the mitogen-activated protein kinase. These two insulin signaling pathways are activated independently; however, they may crosstalk. For further details, see the text. Abbreviations: AKT/PKB—Serine/threonine protein kinase, also known as protein kinase B; GSK-3—Glycogen synthase kinase 3; eNOS—Endothelial nitric oxide synthase; FOXO—Forkhead box O; IRS-1/-2/-3/-4—Insulin receptor substrate—(1, 2, 3, 4); GRB2—Growth factor receptor-bound protein 2; MAPK—Mitogen-activated protein kinase; MEK—MAPK/ERK kinase; mTOR—mammalian target of rapamycin; NFT—Neurofibrillary tangle; PI3K—Phosphatidylinositol 3 kinase; RAF—Rapid accelerated fibrosarcoma; RAS—Rat sarcoma; SHC—SH3-containing protein; SOS—Son-of-sevenless; Tau —Microtubule-associated protein (MAP) tau (MAPT)
